Relations of Homo sapiens SNORD114-29 in Comparative Toxicogenomics Database, through Pathway Commons

SNORD114-29 is affected by benzo[a]pyrene [PMID 27901495]; methylisothiazolinone [PMID 31629900].